Organism: Homo sapiens
Source: UniProt keyword, keyword

Members (711):
1. AASDHPPT, ABCB10, ABCC8, ABCG5, ABCG8, ABL1, ABL2, ACACA, ACACB, ACLY, ACSL1, ACSL3, ACSL4, ACSL5, ACSL6, ACSM1, ACSM2A, ACSM2B, ACSM3, ACSM4, ACSM5, ACSM6, ACVR1, ACVR1B, ACVR1C, ACVR2A, ACVR2B, ACVRL1, ADCY1, ADCY10, ADCY2, ADCY3, ADCY4, ADCY5, ADCY6, ADCY7, ADCY8, ADCY9, ADK, ADPGK, ADPRH, ADPRS, ADSS1, ADSS2, AGO2, ALKBH2, ALPG, ALPI, ALPL, ALPP
2. AMHR2, APEX1, APEX2, ARL1, ARL3, ARL6, ATL1, ATL2, ATL3, ATP10A, ATP10B, ATP10D, ATP11A, ATP11B, ATP11C, ATP12A, ATP13A1, ATP13A2, ATP13A3, ATP13A4, ATP13A5, ATP1A1, ATP1A2, ATP1A3, ATP1A4, ATP2A1, ATP2A2, ATP2A3, ATP2B1, ATP2B2, ATP2B3, ATP2B4, ATP2C1, ATP2C2, ATP4A, ATP5F1B, ATP7A, ATP7B, ATP8A1, ATP8A2, ATP8B1, ATP8B2, ATP8B3, ATP8B4, ATP9A, ATP9B, B3GALNT1, B4GALT6, BMPR1A, BMPR1B
3. BMPR2, BPHL, BPNT1, BPNT2, BRSK1, BRSK2, CABP1, CAD, CAMK2A, CARNS1, CDC123, CDC42BPA, CDC42BPB, CDC42BPG, CDC7, CDIPT, CDK15, CDK2, CDS1, CEPT1, CERK, CGAS, CHEK2, CHPT1, CIB1, CIB2, CIB3, CIB4, CILK1, CLDN16, CLDN19, CLP1, CLYBL, CNOT6, CNOT6L, CNOT7, COMT, CRACR2A, CSK, CTDSP1, CTDSP2, CTDSPL, DCLRE1C, DCTPP1, DHDDS, DHX36, DICER1, DIS3, DIS3L, DIS3L2
4. DMAC2L, DMPK, DNASE1L2, DNTT, DPAGT1, DPM1, DRG1, DRG2, DROSHA, DTD1, DUT, DXO, DYRK2, DYRK3, DYRK4, EEF1A2, EIF2AK2, EME1, ENDOG, ENDOV, ENO1, ENO2, ENO3, ENOPH1, ENOSF1, ENTPD1, ENTPD2, ENTPD3, ENTPD4, ENTPD5, ENTPD6, ENTPD7, ENTPD8, EPHX2, ERCC2, ERCC4, ERCC5, ERI1, ERI2, ERI3, ERN1, ERN2, EXD2, EXD3, EXO1, EXO5, EXOSC10, EYA1, EYA2, EYA3
5. EYA4, F9, FAH, FAHD1, FAHD2A, FAHD2B, FAN1, FARSA, FARSB, FBP1, FBP2, FDFT1, FDPS, FEN1, FICD, FIGNL1, FKRP, FMO2, FNTA, FOXK2, FPGS, GAL3ST3, GART, GDE1, GEN1, GGPS1, GLUL, GMPPB, GNA11, GNA12, GNA13, GNA14, GNA15, GNAI1, GNAI2, GNAI3, GNAL, GNAO1, GNAQ, GNAS, GNAT1, GNAT2, GNAT3, GNAZ, GPHN, GRIN1, GRIN2A, GRIN2B, GRIN2C, GRIN2D
6. GRIN3A, GRIN3B, GSS, GTPBP6, GTPBP8, HACL1, HASPIN, HDDC2, HDHD2, HENMT1, HPGDS, HPRT1, HPSE, IDH1, IDH2, IDH3A, IDH3G, IDI1, IDI2, ILK, ILKAP, ILVBL, IMPA1, IMPA2, INPP1, INPP5B, INTS14, IPMK, IRAK1, IRAK4, ITGA1, ITGA10, ITGA11, ITGA2, ITGAD, ITGAE, ITGAL, ITGAM, ITGAX, ITGB1, ITGB2, ITGB3, ITGB4, ITGB5, ITGB6, ITGB7, ITGB8, ITPA, ITPK1, JAK1
7. JAK2, KALRN, KCNMA1, KIF1A, KIT, LAP3, LATS1, LATS2, LHPP, LIG1, LIG3, LIG4, LMTK3, LRRK1, MAB21L1, MAGT1, MAK, MAP2K2, MAP2K5, MAP2K7, MAP3K1, MAP3K12, MAP3K13, MAP3K15, MAP3K2, MAP3K20, MAP3K3, MAP3K4, MAP3K5, MAP3K6, MAP3K7, MAP3K8, MAPK12, MARK1, MARK2, MAST1, MAST2, MAST3, MAST4, MAT1A, MAT2A, MDP1, MIPEP, MKNK1, MKNK2, MMGT1, MOK, MORC2, MRS2, MT-CO1
8. MT-CO2, MTG2, MTHFD2, MTHFD2L, MTHFS, MTPAP, MUS81, MUSK, MVK, MYLK, MYLK3, NANP, NAPRT, NEK1, NEK10, NEK11, NEK2, NEK3, NEK4, NEK5, NEK6, NEK7, NEK8, NEK9, NIM1K, NIPA1, NIPA2, NIPAL1, NIPAL4, NLK, NME1, NME2, NME2P1, NME3, NME4, NME6, NMNAT1, NMNAT2, NMNAT3, NMRK1, NMRK2, NOCT, NSF, NT5C, NT5C1A, NT5C1B, NT5C2, NT5C3A, NT5C3B, NT5DC1
9. NT5DC2, NT5DC3, NT5DC4, NT5M, NUAK1, NUAK2, NUDT1, NUDT10, NUDT11, NUDT12, NUDT13, NUDT14, NUDT15, NUDT16, NUDT17, NUDT18, NUDT19, NUDT22, NUDT3, NUDT4, NUDT4B, NUDT5, NUDT7, NUDT8, NUDT9, NUS1, O00370, OAS1, OAS2, OAS3, OBSCN, OGDH, OGDHL, OLA1, ORC1, OXSR1, P2RX3, PAK3, PAPOLA, PAPOLB, PAPOLG, PARN, PCCA, PDCD6, PDE12, PDE1A, PDE1C, PDE3B, PDE6B, PDE9A
10. PDHA1, PDHA2, PDP1, PDP2, PDSS1, PDXK, PDXP, PFAS, PFKL, PFKM, PFKP, PGGT1B, PGK1, PGK2, PGM1, PGM2, PGM2L1, PGM3, PGP, PHOSPHO1, PHOSPHO2, PIM1, PINK1, PIWIL1, PKLR, PKM, PKMYT1, PLSCR1, PMM1, PMM2, PNLDC1, POLB, POLG, POLH, POLI, POLK, POLM, POLR1A, POLR1B, POLR2A, POLR2B, POLR3A, POLR3B, PPA1, PPA2, PPAT, PPEF1, PPM1A, PPM1B, PPM1D
11. PPM1E, PPM1F, PPM1G, PPM1L, PPM1M, PPM1N, PPP1R8, PPP5C, PPTC7, PRIM1, PRKAA1, PRKAA2, PRKCQ, PRKD1, PRKD2, PRKD3, PRORP, PRPS1, PRPS1L1, PRPS2, PRTFDC1, PSPH, PSTK, PTPA, PUDP, RAB12, RAB13, RAB15, RAB17, RAB19, RAB1A, RAB20, RAB23, RAB24, RAB26, RAB28, RAB2A, RAB2B, RAB30, RAB33A, RAB34, RAB35, RAB36, RAB37, RAB38, RAB39A, RAB39B, RAB3A, RAB3C, RAB3D
12. RAB40A, RAB40AL, RAB40B, RAB40C, RAB41, RAB42, RAB4A, RAB4B, RAB5B, RAB5C, RAB6B, RAB6C, RAB6D, RAB8B, RAD50, RAN, RBKS, REV1, REXO2, RFK, RHEB, RHEBL1, RHOA, RHOT2, RHOU, RHOV, RIMKLA, RIMKLB, RIOK1, RIOK2, RIOK3, RNASEH1, ROCK1, ROCK2, ROR2, RPS6KA1, RPS6KA2, RPS6KA3, RPS6KA4, RPS6KA5, RPS6KA6, SAR1B, SELENOI, SELENOO, SEPHS1, SEPHS2, SETMAR, SIK1, SIK2, SIK3
13. SLC41A1, SLC41A2, SLC41A3, SLFN13, SMPD2, SMPD3, SMPD4, SNRK, SPO11, SRR, SRXN1, STK11, STK24, STK25, STK26, STK3, STK32A, STK32B, STK32C, STK36, STK38, STK38L, STK4, STT3A, STT3B, SUCLA2, SUCLG2, TAMM41, TAOK2, TAP1, TAP2, TDP2, TENT2, TENT4A, TENT4B, TERT, TESK1, TESK2, TGFBR1, TGFBR2, THG1L, THTPA, TKFC, TKT, TKTL1, TKTL2, TNK2, TNNI3K, TOP2A, TOP2B
14. TOP3A, TPPP, TREX1, TREX2, TRNT1, TSNAX, TSSK1B, TSSK2, TSSK3, TSSK4, TSSK6, TTL, TTLL1, TTLL11, TTLL13, TTLL2, TTLL3, TTLL4, TTLL5, TTLL6, TTLL7, TTLL8, TTLL9, TTN, TUBA1A, TUBA1C, TUBA3C, TUBA3D, TUBA3E, TUBA4A, TUBA4B, TUBA8, TUBAL3, TUBB, TUBB1, TUBB2A, TUBB2B, TUBB3, TUBB4A, TUBB4B, TUBB6, TUBB8, TUBB8B, TUFM, TUSC3, TUT1, TUT4, TUT7, UBA6, UBLCP1
15. UGP2, WEE1, WEE2, WRN, XXYLT1, XYLT2, YDJC, ZC3H12A, ZC3H12B, ZC3H12C, ZC3H12D

Category: Magnesium